type-IV-prepillin (cpd28643) in ModelSEED biochemistry

formula C11H13N2O2R2, charge 1; SMILES *[NH2+]CC(=O)N[C@@H](Cc1ccccc1)C(*)=O

Synonyms: a type IV prepilin

MetaCyc type-IV-prepillin

Consumed in:
- type-IV-prepillin <=> Cleaved-Type-IV-Prepillins + Peptides (rxn18140, EC 3.4.23.43)
- H2O + type-IV-prepillin <=> Cleaved-Type-IV-Prepillins + Peptides-holder (rxn48305, EC 3.4.23.43)
- H2O + type-IV-prepillin <=> Cleaved-Type-IV-Prepillins + Peptide-C-terminal-Glycines (rxn60273)